Reaction: 1,2-Diacyl-sn-glycerol(18:1(9Z)/18:0) + H2O = 1-monoacylglycerol (18:1(9Z)) + octadecanoate
Not balanced or not checked.
Compounds:
- 1,2-Diacyl-sn-glycerol(18:1(9Z)/18:0) (MNXM1091544; biggM:12dgr1819Z180)
- H2O (WATER; mnx:WATER), H2O, charge 0, SMILES [H]O[H]
- 1-monoacylglycerol (18:1(9Z)) (MNXM147360; biggM:mag1819Z)
- octadecanoate (MNXM236; chebi:25629), C18H35O2, charge -1, SMILES CCCCCCCCCCCCCCCCCC(=O)[O-]

The same reaction in each source database:
- BiGG: H+ + Octadecanoate (n-C18:0) + 1-monoacylglycerol (18:1(9Z)) = H2O H2O + 1,2-Diacyl-sn-glycerol(18:1(9Z)/18:0)

Names: Diacylglycerol acylhydrolase (18:1(9Z)/18:0)

Source identifiers: BiGG DAGAH_OLE_STC_c
MetaNetX MNXR155542
